Choline-releasing glycerophosphodiesterase EDI3 links the tumor metabolome to signaling network activities
Choline-releasing glycerophosphodiesterase EDI3 links the tumor metabolome to signaling network activities. Rosemarie Marchan, et al. Cell Cycle. 2012 Dec 15;11(24):4499-4506. PMC3562293, F2

Figure 2. Concept of the link between choline metabolism and intracellular signaling. A proposed concept of how EDI3 links choline metabolism to altered signaling network activities. Choline is further metabolized to the major membrane lipid PtdC. Tumor cells have a higher demand for this lipid to facilitate restructuring of the cell membrane for division and migration. G3P fuels the G3P-LPA-PA-DAG pathway which creates anchoring points for GTPases and PKC and activates intracellular signaling (from Marchan et al., 2012). Abbreviations: CDP-Cho, cytidine 5′-diphosphocholine; CHK, choline kinase; CT, CDP, phosphocholine cytidyltransferase; DAG, diacylglycerol; DAGK, DAG kinase; G3P, glycerol-3-phosphate; LPL, lysophospholipase; GPAT, G3P acyltransferase; LPAAT, LPA acyltransferase; PAP, PA phosphatase; PCT, diacylglycerol choline phosphotransferase; PLA, phospholipase A; PLB, phospholipase B; PLC, phospholipase C; PLD, phospholipase D; PtdC, phosphatidylcholine (from Marchan et al., 2012).

Candidate Homo sapiens genes, from OCR of the figure and alias matching: LPL, PC, RHO, LPA, RAC1, MTOR
Candidate Mus musculus genes, from OCR of the figure and alias matching: Lpl, pc, Rho, ras, Rac1, Mtor
